EC 1.2.7.1, pyruvate synthase (SABIO-RK enzyme)
Other names: pyruvate:ferredoxin 2-oxidoreductase (CoA-acetylating); pyruvate oxidoreductase; pyruvate synthetase; pyruvate:ferredoxin oxidoreductase; pyruvic-ferredoxin oxidoreductase
Class: Oxidoreductases > Acting on the aldehyde or oxo group of donors > With an iron-sulfur protein as acceptor

Reactions measured:
- CO2 + Acetyl-CoA + Reduced ferredoxin <-> Pyruvate + Coenzyme A + Oxidized ferredoxin
- Coenzyme A + 2-Oxobutyrate + Oxidized ferredoxin <-> CO2 + Propanoyl-CoA + Reduced ferredoxin
- Pyruvate + Coenzyme A + Methylene blue <-> CO2 + Acetyl-CoA + Reduced methylene blue